NTF2-related export protein 1 (gene NXT1, UniProt Q9UKK6, HMDBP08493, locus 20p12-p11.2); also called Protein p15

Organism: Homo sapiens
Location: Nucleus; Cytoplasm
General function: Involved in transport
Specific function: Stimulator of protein export for NES-containing proteins. Also plays a role in the nuclear export of U1 snRNA, tRNA, and mRNA. The NXF1-NXT1 heterodimer is involved in the export of HSP70 mRNA in conjunction with THOC4 and THOC5
Domains: NTF2 (PF02136)

Associated metabolites
Guanosine triphosphate

Gene Ontology
Component: intracellular; cell part
Process: transport; establishment of localization

References
PMID 15489334, PMID 11780052, PMID 10567585, PMID 10848583, PMID 11259602, PMID 19165146, PMID 11583626